Organism: Treponema pallidum (strain DSM 117211 / Nichols)

Member: Phosphoenolpyruvate carboxykinase [GTP], gene pckG (TP_0122), UniProt O83159, EC 4.1.1.32
  oxaloacetate + GTP = phosphoenolpyruvate + GDP + CO2 [RHEA:10388]
  Cofactors: Mn(2+)
  Location: Cytoplasm
  Evidence for the pathway: by sequence model
Member: Glucose-6-phosphate isomerase, gene pgi (TP_0475), UniProt O83488, EC 5.3.1.9
  alpha-D-glucose 6-phosphate = beta-D-fructose 6-phosphate [RHEA:11816]
  Location: Cytoplasm
  Evidence for the pathway: by sequence model
Member: Triosephosphate isomerase, gene tpiA (TP_0537), UniProt O83548, EC 5.3.1.1
  D-glyceraldehyde 3-phosphate = dihydroxyacetone phosphate [RHEA:18585]
  Location: Cytoplasm
  Evidence for the pathway: by sequence model

Pathway: gluconeogenesis (carbohydrate biosynthesis) in Treponema pallidum (strain DSM 117211 / Nichols).
